Kinetic measurements of one enzymatic reaction
Cryptococcus flavus: aldehyde reductase (EC 1.1.1.21).
  forward direction; rate law Michaelis-Menten; recombinant; pH 7, 25 °C; kcat 16.2 s^-1, Km(Pyridine-2-aldehyde) 0.00015 M, kcat/Km(Pyridine-2-aldehyde) 1.1e+05 M^-1 s^-1, concentration(NADPH) 0.00022 M
Homo sapiens: alcohol dehydrogenase (NADP+) (EC 1.1.1.2).
  forward direction; rate law Michaelis-Menten; recombinant; pH 7, 25 °C; kcat/Km(Pyridine-2-aldehyde) 1667 M^-1 s^-1, concentration(NADPH) 0.0002 M, Km(Pyridine-2-aldehyde) 0.000616 ± 1e-06 M, kcat 1 ± 0.03333 s^-1
  forward direction; rate law Michaelis-Menten; recombinant; pH 7, 25 °C; kcat 0.05 ± 0.001667 s^-1, concentration(NADPH) 0.0002 M, kcat/Km(Pyridine-2-aldehyde) 500 M^-1 s^-1, Km(Pyridine-2-aldehyde) 0.000134 ± 1.6e-05 M
Schizosaccharomyces pombe: pyridoxine 4-dehydrogenase (EC 1.1.1.65).
  forward direction; rate law Michaelis-Menten; pH 7.5, 37 °C; Km(Pyridine-2-aldehyde) 0.00131 ± 9e-05 M, kcat/Km(Pyridine-2-aldehyde) 191.7 M^-1 s^-1, kcat 0.2517 s^-1, concentration(NADPH) 0.0002 M

Reaction: H+ + NADPH + Pyridine-2-aldehyde <-> NADP+ + 2-Pyridinylmethanol (SABIO-RK)